The Putative Beta Barrel Porin-6 (BBP6) Family (TC 9.B.161)

Transporter Classification Database family. Class 9: Incompletely Characterized Transport Systems; subclass 9.B: Putative transport proteins.

The PBBP6 family consists of several proteins from Thermotogae species, all with an N-terminal signal TMS and roughly 360 - 400 aas. According to CDD, these proteins have an N-terminal secretin domain (TC# 1.B.22) and a C-terminal OMP_b-brl domain (TC# 1.B.6; OmpA/F).